MNXR176317: ureidoglycine aminotransferase

Reaction: N-carbamoyl-2-oxoglycine (MNXM1088) + L-Amino-Acids (MNXM527727) = 2-Oxo-carboxylates (MNXM481104) + (S)-2-ureidoglycine (MNXM729985)
Not balanced or not checked.

The same reaction in each source database:
- ModelSEED rxn22630 (ureidoglycine aminotransferase; RXN-12221.c): Ureidoglycine + 2-Oxo-carboxylates = Oxalurate + L-Amino-Acids
